RHEA:49492: GDP-4-dehydro-alpha-D-rhamnose + L-glutamate = 2-GDP-(2S,3S,6R)-3-hydroxy-5-amino-6-methyl-3,6-dihydro-2H-pyran + 2-oxoglutarate + H2O + H(+)

Left side:
- GDP-4-dehydro-alpha-D-rhamnose [GDP-4-dehydro-6-deoxy-α-D-mannose(2−)]: CHEBI:57964; formula C16H21N5O15P2, charge -2; SMILES C[C@H]1O[C@H](OP(=O)([O-])OP(=O)([O-])OC[C@H]2O[C@@H](n3cnc4c(=O)[nH]c(N)nc43)[C@H](O)[C@@H]2O)[C@@H](O)[C@@H](O)C1=O
- L-glutamate [L-glutamate(1−)]: CHEBI:29985; formula C5H8NO4, charge -1; SMILES [NH3+][C@@H](CCC(=O)[O-])C(=O)[O-]
Right side:
- 2-GDP-(2S,3S,6R)-3-hydroxy-5-amino-6-methyl-3,6-dihydro-2H-pyran [GDP-4-amino-3,4,6-trideoxy-α-D-threo-hex-3-enopyranose(2−)]: CHEBI:131636; formula C16H22N6O13P2, charge -2; SMILES C[C@H]1O[C@H](OP(=O)([O-])OP(=O)([O-])OC[C@H]2O[C@@H](n3cnc4c(=O)[nH]c(N)nc43)[C@H](O)[C@@H]2O)[C@@H](O)C=C1N
- 2-oxoglutarate [2-oxoglutarate(2−)]: CHEBI:16810; formula C5H4O5, charge -2; SMILES O=C([O-])CCC(=O)C(=O)[O-]
- H2O [water]: CHEBI:15377; formula H2O, charge 0; SMILES O
- H(+) [hydron]: CHEBI:15378; formula H, charge 1; SMILES [H+]
Reaction SMILES (left to right): C[C@H]1O[C@H](OP(=O)([O-])OP(=O)([O-])OC[C@H]2O[C@@H](N3C=NC4=C3N=C(N)NC4=O)[C@H](O)[C@@H]2O)[C@@H](O)[C@@H](O)C1=O.[NH3+][C@@H](CCC(=O)[O-])C(=O)[O-]>>C[C@H]1O[C@H](OP(=O)([O-])OP(=O)([O-])OC[C@H]2O[C@@H](N3C=NC4=C3N=C(N)NC4=O)[C@H](O)[C@@H]2O)[C@@H](O)C=C1N.O=C([O-])CCC(=O)C(=O)[O-].[H]O[H].[H+]
Status: approved, chemically balanced.
Cross-references: MetaCyc RXN-8954
Comment: RHEA:49492 part of RHEA:49488

Literature: PMID:15610039, PMID:17997582
